*Lysine Biosynthesis in Trypanosoma cruzi Dm28c
Subsystem of iIS312_Amastigote, a genome-scale metabolic model of Trypanosoma cruzi Dm28c. It holds 1 reaction and 2 genes.

1. Lysyl-tRNA synthetase (LYSTRS), EC 6.1.1.6
   ATP C10H12N5O13P3 + L-Lysine + TRNA(Lys) → AMP C10H12N5O7P + L-Lysine-tRNA (Lys) + Diphosphate  (cytosol)
   Genes: TCDM_06264 or TCDM_08178
   KEGG R03658; MetaNetX MNXR101264